Pathway figure: Integrated Transcriptome and Metabolome Analyses Reveal the Anthocyanin Biosynthesis Pathway in AmRosea1 Overexpression 84K Poplar
Paper: Integrated Transcriptome and Metabolome Analyses Reveal the Anthocyanin Biosynthesis Pathway in AmRosea1 Overexpression 84K Poplar. Huiling Yan, et al. Front Bioeng Biotechnol. 2022;10:911701. PMC9207281, F5

Caption: The construction of regulatory network between DEGs and DAMs. rho represents the Pearson correlation coefficient (r). Degree represents the gene number. Relation represents the correlations with a coefficient (r) value >0.9 (positive) or < −0.9 (negative).
